A biochemical reaction

## Equation
Urea-1-carboxylate + H2O <=> 2 CO2 + 2 Ammonia

## Compounds
* H2O (C00001, H2O)
* CO2 (C00011, CO2)
* Ammonia (C00014, NH3)
* Urea-1-carboxylate (C01010, C2H4N2O3)

## Substrate-product pairs
* CO2 / Urea-1-carboxylate (RC02756)

## Pathways
* Arginine biosynthesis (map00220)
* Atrazine degradation (map00791)
* Metabolic pathways (map01100)
* Biosynthesis of secondary metabolites (map01110)
* Microbial metabolism in diverse environments (map01120)

Name of this reaction: urea-1-carboxylate amidohydrolase
KEGG reaction R00005

## Enzymes
* allophanate hydrolase (EC 3.5.1.54)

## Orthologs
* allophanate hydrolase (atzF, K01457)
* urea carboxylase / allophanate hydrolase (DUR1, K14541): budding yeast DUR12

## Comment
* The yeast enzyme (but not that from green algae) also catalyses the
* reaction of EC 6.3.4.6 urea carboxylase, thus bringing about the
* hydrolysis of urea to CO2 and NH3 in the presence of ATP and
* bicarbonate.
* R00774 (6.3.4.6)

## Cross-references
* RHEA: 19032
